EC 2.4.99.6: N-acetyllactosaminide alpha-2,3-sialyltransferase (BRENDA)
Reaction: CMP-N-acetylneuraminate + beta-D-galactosyl-(1->4)-N-acetyl-D-glucosaminyl-glycoprotein = CMP + alpha-N-acetylneuraminyl-(2->3)-beta-D-galactosyl-(1->4)-N-acetyl-D-glucosaminyl-glycoprotein
Class: Transferases > Glycosyltransferases > Transferring other glycosyl groups
Synonyms: (2,3)-alpha-sialyltransferase, alpha 2,3-sialyltransferase, alpha,2,3-sialyltransferase, alpha-(2,3)-sialyltransferase, alpha-2,3-sialyltransferase, alpha-2,3-sialyltransferase-3, alpha-2,3-ST, alpha2,3(N)ST, alpha2,3(O)ST, alpha2,3-(N)-sialyltransferase, alpha2,3-sialyltransferase, alpha2,3-sialyltransferase III, alpha2-->3 sialyltransferase, cytidine monophosphoacetylneuraminate-beta-galactosyl(1-->4)acetylglucosaminide alpha2-->3-sialyltransferase, Gal beta-1,3(4) GlcNAc alpha-2,3 sialyltransferase, Galbeta1-3/4GlcNAc alpha2,3-sialyltransferase, GST3GalII, GST3GalIII, More, MSGb5 synthase, N-acetyllactosaminide alpha-2,3-sialyltransferase, sialyltransferase, sialyltransferase 1, sialyltransferase, cytidine monophosphoacetylneuraminate-beta-galactosyl(1-->4)acetylglucosaminide alpha2-->3-, ST1, ST2, ST3Gal II, ST3Gal III, ST3Gal IV, ST3Gal VI, ST3Gal-I, ST3Gal-III, ST3N, stage-specific embryonic antigen-4 synthase